MNXR183587: reaction in the MetaNetX namespace

Reaction: diphosphate + AMP = glycine + ATP + ACP
Not balanced or not checked.
Compounds:
- diphosphate (MNXM11; chebi:33019), HO7P2, charge -3, SMILES [H]OP(=O)([O-])OP(=O)([O-])[O-]
- AMP (MNXM728294; chebi:456215), C10H12N5O7P, charge -2, SMILES NC1=NC=NC2=C1N=CN2[C@@H]1O[C@H](COP(=O)([O-])[O-])[C@@H](O)[C@H]1O
- glycine (MNXM29; chebi:57305), C2H5NO2, charge 0, SMILES [NH3+]CC(=O)[O-]
- ATP (MNXM3; chebi:30616), C10H12N5O13P3, charge -4, SMILES NC1=NC=NC2=C1N=CN2[C@@H]1O[C@H](COP(=O)([O-])OP(=O)([O-])OP(=O)([O-])[O-])[C@@H](O)[C@H]1O
- ACP (MNXM740696; seedM:cpd11493)
EC numbers: 6.2.1.ad

The same reaction in each source database:
- ModelSEED rxn40634: ATP + Glycine + ACP = PPi + AMP
